Pathway: UMP biosynthesis via de novo pathway
Organism: Pseudarthrobacter chlorophenolicus (strain ATCC 700700 / DSM 12829 / CIP 107037 / JCM 12360 / KCTC 9906 / NCIMB 13794 / A6) (Arthrobacter chlorophenolicus)

Class: Pyrimidine metabolism

Sub-pathway: (S)-dihydroorotate from bicarbonate
Step 1 of 3: Carbamoyl phosphate synthase large chain, gene carB (Achl_1999), UniProt B8H8U5, EC 6.3.4.16, 6.3.5.5
  hydrogencarbonate + L-glutamine + 2 ATP + H2O = carbamoyl phosphate + L-glutamate + 2 ADP + phosphate + 2 H(+) [RHEA:18633]
  hydrogencarbonate + NH4(+) + 2 ATP = carbamoyl phosphate + 2 ADP + phosphate + 2 H(+) [RHEA:18029]
  Cofactors: Mg(2+), Mn(2+)
  Function: Large subunit of the glutamine-dependent carbamoyl phosphate synthetase (CPSase). CPSase catalyzes the formation of carbamoyl phosphate from the ammonia moiety of glutamine, carbonate, and phosphate donated by ATP, constituting the first step of 2 biosynthetic pathways, one leading to arginine and/or urea and the other to pyrimidine nucleotides. The large subunit (synthetase) binds the substrates ammonia (free or transferred from glutamine from the small subunit), hydrogencarbonate and ATP and carries out an ATP-coupled ligase reaction, activating hydrogencarbonate by forming carboxy phosphate which reacts with ammonia to form carbamoyl phosphate.
  Evidence for the pathway: by sequence model
Step 2 of 3: Aspartate carbamoyltransferase catalytic subunit, gene pyrB (Achl_2003), UniProt B8H8U9, EC 2.1.3.2
  carbamoyl phosphate + L-aspartate = N-carbamoyl-L-aspartate + phosphate + H(+) [RHEA:20013]
  Evidence for the pathway: by sequence model

Sub-pathway: orotate from (S)-dihydroorotate (quinone route)
Step 1 of 1: Dihydroorotate dehydrogenase (quinone), gene pyrD (Achl_1958), UniProt B8H8Q4, EC 1.3.5.2
  (S)-dihydroorotate + a quinone = orotate + a quinol [RHEA:30187]
  Cofactors: FMN
  Location: Cell membrane; Peripheral membrane protein
  Function: Catalyzes the conversion of dihydroorotate to orotate with quinone as electron acceptor.
  Evidence for the pathway: by sequence model
